ARHGAP4: pathway-derived functional interactions
Reactome functional interaction network. Organism: Homo sapiens.

ARHGAP4 acts on [activation] RHOA.
ARHGAP4 acts on [catalysis] RAC1.